One subsystem of Koduru2022 - Lactobacillus plantarum JDM1 (BioModels MODEL2210190007), a genome-scale metabolic model of Lactiplantibacillus plantarum JDM1: 6 reactions and 17 genes.

1. ATP hydrolase, EC 3.6.1.15
   ATP + H2O -> ADP + H+ + Phosphate  (cytosol)
   Genes: COBRAProtein120 or COBRAProtein121

2. ATP synthase (three protons for one ATP), EC 3.6.3.14
   ADP + 3 H+ + Phosphate <-> ATP + H2O + 2 H+  (cytosol)
   Genes: COBRAProtein123 and COBRAProtein124 and COBRAProtein125 and COBRAProtein126 and COBRAProtein127 and COBRAProtein128 and COBRAProtein129 and COBRAProtein130

3. cytochrome bd-type quinol oxidase, subunit 1, EC 1.10.3.11
   O2 + 2 Ubiquinol-8 -> 2 H2O + 2 Ubiquinone-8  (cytosol)
   Genes: COBRAProtein191 and COBRAProtein190 Closed in the default model.

4. Quinone reductase, EC 1.6.5.5
   H+ + Nicotinamide adenine dinucleotide phosphate - reduced + Ubiquinone-8 <-> Nicotinamide adenine dinucleotide phosphate + Ubiquinol-8  (cytosol)
   Genes: COBRAProtein6

5. menaquinol oxidase (7:1 protons), EC 1.10.3.11
   2 H+ + Menaquinol 7 + 0.5 O2 -> H2O + 2 H+ + Menaquinone 7  (cytosol)
   Genes: COBRAProtein190 and COBRAProtein191 and COBRAProtein192 and COBRAProtein193

6. NADH dehydrogenase (Menaquinone 7 & no proton), EC 1.6.5.3
   H+ + Menaquinone 7 + Nicotinamide adenine dinucleotide - reduced -> Menaquinol 7 + Nicotinamide adenine dinucleotide  (cytosol)
   Genes: COBRAProtein500 or COBRAProtein501

Subsystem: Oxidative phosphorylation